Pathway: thiamine diphosphate biosynthesis
Organism: Mycolicibacterium paratuberculosis (strain ATCC BAA-968 / K-10) (Mycobacterium paratuberculosis)

Class: Cofactor biosynthesis

Member: Phosphomethylpyrimidine synthase, gene thiC (MAP_3913c), UniProt P61426, EC 4.1.99.17
  5-amino-1-(5-phospho-beta-D-ribosyl)imidazole + S-adenosyl-L-methionine = 4-amino-2-methyl-5-(phosphooxymethyl)pyrimidine + CO + 5'-deoxyadenosine + formate + L-methionine + 3 H(+) [RHEA:24840]
  Cofactors: [4Fe-4S] cluster
  Function: Catalyzes the synthesis of the hydroxymethylpyrimidine phosphate (HMP-P) moiety of thiamine from aminoimidazole ribotide (AIR) in a radical S-adenosyl-L-methionine (SAM)-dependent reaction.
  Evidence for the pathway: by sequence model
Member: Thiazole synthase, gene thiG (MAP_3900), UniProt Q73T20, EC 2.8.1.10
  [ThiS sulfur-carrier protein]-C-terminal-Gly-aminoethanethioate + 2-iminoacetate + 1-deoxy-D-xylulose 5-phosphate = [ThiS sulfur-carrier protein]-C-terminal Gly-Gly + 2-[(2R,5Z)-2-carboxy-4-methylthiazol-5(2H)-ylidene]ethyl phosphate + 2 H2O + H(+) [RHEA:26297]
  Location: Cytoplasm
  Function: Catalyzes the rearrangement of 1-deoxy-D-xylulose 5-phosphate (DXP) to produce the thiazole phosphate moiety of thiamine. Sulfur is provided by the thiocarboxylate moiety of the carrier protein ThiS. In vitro, sulfur can be provided by H(2)S.
  Evidence for the pathway: by sequence model

Sub-pathway: thiamine phosphate from 4-amino-2-methyl-5-diphosphomethylpyrimidine and 4-methyl-5-(2-phosphoethyl)-thiazole
Step 1 of 1: Thiamine-phosphate synthase, gene thiE (MAP_3897c), UniProt P61412, EC 2.5.1.3
  2-[(2R,5Z)-2-carboxy-4-methylthiazol-5(2H)-ylidene]ethyl phosphate + 4-amino-2-methyl-5-(diphosphooxymethyl)pyrimidine + 2 H(+) = thiamine phosphate + CO2 + diphosphate [RHEA:47844]
  2-(2-carboxy-4-methylthiazol-5-yl)ethyl phosphate + 4-amino-2-methyl-5-(diphosphooxymethyl)pyrimidine + 2 H(+) = thiamine phosphate + CO2 + diphosphate [RHEA:47848]
  4-methyl-5-(2-phosphooxyethyl)-thiazole + 4-amino-2-methyl-5-(diphosphooxymethyl)pyrimidine + H(+) = thiamine phosphate + diphosphate [RHEA:22328]
  Cofactors: Mg(2+)
  Function: Condenses 4-methyl-5-(beta-hydroxyethyl)thiazole monophosphate (THZ-P) and 2-methyl-4-amino-5-hydroxymethyl pyrimidine pyrophosphate (HMP-PP) to form thiamine monophosphate (TMP).
  Evidence for the pathway: by sequence model
